Members of one enzyme class:

- indolylacetyl-myo-inositol galactosyltransferase. indole-3-acetyl-1D-myo-inositol + UDP-alpha-D-galactose = 5-O-(indol-3-ylacetyl)-myo-inositol D-galactoside + UDP + H(+)
- Transferred entry: 2.4.1.336 (monoglucosyldiacylglycerol synthase) and 2.4.1.337 (1,2-diacylglycerol 3-alpha-glucosyltransferase)
- 13-hydroxydocosanoate 13-beta-glucosyltransferase. 13-hydroxydocosanoate + UDP-alpha-D-glucose = 13-(beta-D-glucosyloxy)docosanoate + UDP + H(+)
- flavonol-3-O-glucoside L-rhamnosyltransferase. a flavonol 3-O-beta-D-glucoside + UDP-beta-L-rhamnose = a flavonol 3-O-[alpha-L-rhamnosyl-(1->6)-beta-D-glucoside] + UDP + H(+)
- pyridoxine 5'-O-beta-D-glucosyltransferase. pyridoxine + UDP-alpha-D-glucose = 5'-O-beta-D-glucosylpyridoxine + UDP + H(+)
- oligosaccharide 4-alpha-D-glucosyltransferase. Transfers the non-reducing terminal alpha-D-glucose residue from a (1->4)-alpha-D-glucan to the 4-position of a free glucose or of a glucosyl residue at the non-reducing terminus of a (1->4)-alpha-D-glucan, thus bringing about the rearrangement of oligosaccharides
- aldose beta-D-fructosyltransferase. alpha-D-aldosyl(1) beta-D-fructoside + D-aldose(2) = D-aldose(1) + alpha-D-aldosyl(2) beta-D-fructoside
- Transferred entry: 2.4.1.149 (N-acetyllactosaminide beta-1,3-N-acetylglucosaminyltransferase)
- Transferred entry: 2.4.1.150 (N-acetyllactosaminide beta-1,6-N-acetylglucosaminyltransferase)
- N-acetylneuraminylgalactosylglucosyl-glucoside beta-1,4-N-acetylgalactosaminyltransferase. an N-acetyl-alpha-neuraminyl-(2->3)-beta-D-galactosyl derivative + UDP-N-acetyl-alpha-D-galactosamine = an N-acetyl-beta-D-galactosaminyl-(1->4)-[N-acetyl-alpha-neuraminyl-(2->3)]-beta-D-galactosyl derivative + UDP + H(+)
- raffinose--raffinose alpha-galactosyltransferase. 2 raffinose = 1(F)-alpha-D-galactosylraffinose + sucrose
- sucrose 6(F)-alpha-galactosyltransferase. sucrose + UDP-alpha-D-galactose = 6(F)-alpha-D-galactosylsucrose + UDP + H(+)
- xyloglucan 4-glucosyltransferase. Transfers a beta-D-glucosyl residue from UDP-glucose on to a glucose residue in xyloglucan, forming a beta-(1->4)-D-glucosyl-D-glucose linkage
- Transferred entry: 2.4.2.39 (xyloglucan 6-xylosyltransferase)
- isoflavone 7-O-glucosyltransferase. a 7-hydroxyisoflavone + UDP-alpha-D-glucose = a 7-hydroxyisoflavone 7-O-beta-D-glucoside + UDP + H(+)
- methyl-ONN-azoxymethanol beta-D-glucosyltransferase. methylazoxymethanol + UDP-alpha-D-glucose = cycasin + UDP + H(+)
- salicyl-alcohol beta-D-glucosyltransferase. salicyl alcohol + UDP-alpha-D-glucose = salicin + UDP + H(+)
- sterol 3beta-glucosyltransferase. a sterol + UDP-alpha-D-glucose = a sterol 3-beta-D-glucoside + UDP + H(+)
- glucuronylgalactosylproteoglycan 4-beta-N-acetylgalactosaminyltransferase. 3-O-(beta-D-GlcA-(1->3)-beta-D-Gal-(1->3)-beta-D-Gal-(1->4)-beta-D-Xyl)-L-seryl-[protein] + UDP-N-acetyl-alpha-D-galactosamine = 3-O-(beta-D-GalNAc-(1->4)-beta-D-GlcA-(1->3)-beta-D-Gal-(1->3)-beta-D-Gal-(1->4)-beta-D-Xyl)-L-seryl-[protein] + UDP + H(+)
- glucuronosyl-N-acetylgalactosaminyl-proteoglycan 4-beta-N-acetylgalactosaminyltransferase. (1) 3-O-(beta-D-GlcA-(1->3)-beta-D-GalNAc-(1->4)-beta-D-GlcA-(1->3)-beta-D-Gal-(1->3)-beta-D-Gal-(1->4)-beta-D-Xyl)-L-seryl-[protein] + UDP-N-acetyl-alpha-D-galactosamine = 3-O-(beta-D-GalNAc-(1->4)-beta-D-GlcA-(1->3)-beta-D-GalNAc-(1->4)-beta-D-GlcA-(1->3)-beta-D-Gal-(1->3)-beta-D-Gal-(1->4)-beta-D-Xyl)-L-seryl-[protein] + UDP + H(+). (2) 3-O-{beta-D-GlcA-(1->3)-[beta-D-GalNAc-(1->4)-beta-D-GlcA-(1->3)](n)-beta-D-GalNAc-(1->4)-beta-D-GlcA-(1->3)-beta-D-Gal-(1->3)-beta-D-Gal-(1->4)-beta-D-Xyl}-L-seryl-[protein] + UDP-N-acetyl-alpha-D-galactosamine = 3-O-{[beta-D-GalNAc-(1->4)-beta-D-GlcA-(1->3)](n+1)-beta-D-GalNAc-(1->4)-beta-D-GlcA-(1->3)-beta-D-Gal-(1->3)-beta-D-Gal-(1->4)-beta-D-Xyl}-L-seryl-[protein] + UDP + H(+)
- gibberellin beta-D-glucosyltransferase. gibberellin A3 + UDP-alpha-D-glucose = gibberellin A3 O-beta-D-glucoside + UDP + H(+)
- cinnamate beta-D-glucosyltransferase. (E)-cinnamate + UDP-alpha-D-glucose = 1-O-(trans-cinnamoyl)-beta-D-glucose + UDP
- hydroxymandelonitrile glucosyltransferase. 4-hydroxymandelonitrile + UDP-alpha-D-glucose = taxiphyllin + UDP + H(+)
- lactosylceramide beta-1,3-galactosyltransferase. a beta-D-galactosyl-(1->4)-beta-D-glucosyl derivative + UDP-alpha-D-galactose = a beta-D-galactosyl-(1->3)-beta-D-galactosyl-(1->4)-beta-D-glucosaminyl derivative + UDP + H(+)
- lipopolysaccharide N-acetylmannosaminouronosyltransferase. UDP-N-acetyl-alpha-D-mannosaminouronate + N-acetyl-alpha-D-glucosaminyl-di-trans,octa-cis-undecaprenyl diphosphate = beta-D-ManNAcA-(1->4)-alpha-D-GlcNAc-di-trans,octa-cis-undecaprenyl diphosphate + UDP + H(+)
- hydroxyanthraquinone glucosyltransferase. UDP-glucose + an hydroxyanthraquinone = UDP + a glucosyloxyanthraquinone
- lipid-A-disaccharide synthase. a lipid X + a UDP-2-N,3-O-bis[(3R)-3-hydroxyacyl]-alpha-D-glucosamine = a lipid A disaccharide + UDP + H(+)
- alpha-1,3-glucan synthase. [(1->3)-alpha-D-glucosyl](n) + UDP-alpha-D-glucose = [(1->3)-alpha-D-glucosyl](n+1) + UDP + H(+)
- galactolipid galactosyltransferase. 2 a 1,2-diacyl-3-O-(beta-D-galactosyl)-sn-glycerol = a 1,2-diacyl-3-O-[beta-D-galactosyl-(1->6)-beta-D-galactosyl]-sn-glycerol + a 1,2-diacyl-sn-glycerol
- flavanone 7-O-beta-glucosyltransferase. UDP-glucose + a flavanone = UDP + a flavanone 7-O-beta-D-glucoside
- glycogenin glucosyltransferase. (1) L-tyrosyl-[glycogenin] + UDP-alpha-D-glucose = alpha-D-glucosyl-L-tyrosyl-[glycogenin] + UDP + H(+). (2) [1,4-alpha-D-glucosyl](n)-L-tyrosyl-[glycogenin] + UDP-alpha-D-glucose = [1,4-alpha-D-glucosyl](n+1)-L-tyrosyl-[glycogenin] + UDP + H(+)
- N-acetylglucosaminyldiphosphoundecaprenol N-acetyl-beta-D-mannosaminyltransferase. UDP-N-acetyl-alpha-D-mannosamine + N-acetyl-alpha-D-glucosaminyl-di-trans,octa-cis-undecaprenyl diphosphate = N-acetyl-beta-D-mannosaminyl-(1->4)-N-acetyl-alpha-D-glucosaminyl di-trans,octa-cis-undecaprenyl diphosphate + UDP + H(+)
- N-acetylglucosaminyldiphosphoundecaprenol glucosyltransferase. N-acetyl-alpha-D-glucosaminyl-di-trans,octa-cis-undecaprenyl diphosphate + UDP-alpha-D-glucose = beta-D-glucosyl-(1->4)-N-acetyl-alpha-D-glucosaminyl di-trans,octa-cis-undecaprenyl diphosphate + UDP + H(+)
- luteolin 7-O-glucuronosyltransferase. luteolin + UDP-alpha-D-glucuronate = luteolin 7-O-beta-D-glucuronide + UDP + H(+)
- luteolin-7-O-glucuronide 2''-O-glucuronosyltransferase. luteolin 7-O-beta-D-glucuronide + UDP-alpha-D-glucuronate = luteolin 7-O-[(beta-D-glucuronosyl)-(1->2)-(beta-D-glucuronide)] + UDP + H(+)
- luteolin-7-O-diglucuronide 4'-O-glucuronosyltransferase. luteolin 7-O-[(beta-D-glucuronosyl)-(1->2)-(beta-D-glucuronide)] + UDP-alpha-D-glucuronate = luteolin 7-O-[(beta-D-glucuronosyl)-(1->2)-(beta-D-glucuronide)] 4'-O-beta-D-glucuronide + UDP + H(+)
- nuatigenin 3beta-glucosyltransferase. nuatigenin + UDP-alpha-D-glucose = nuatigenin 3-beta-D-glucopyranoside + UDP + H(+)
- sarsapogenin 3beta-glucosyltransferase. (25S)-5beta-spirostan-3beta-ol + UDP-alpha-D-glucose = (25S)-5beta-spirostan-3beta-yl beta-D-glucoside + UDP + H(+)
- 4-hydroxybenzoate 4-O-beta-D-glucosyltransferase. 4-hydroxybenzoate + UDP-alpha-D-glucose = 4-(beta-D-glucosyloxy)benzoate + UDP + H(+)
- N-hydroxythioamide S-beta-glucosyltransferase. (1) (Z)-2-phenyl-1-thioacetohydroximate + UDP-alpha-D-glucose = (Z)-desulfoglucotropeolin + UDP. (2) a (Z)-omega-(methylsulfanyl)alkyl-thiohydroximate + UDP-alpha-D-glucose = an aliphatic (Z)-desulfo-glucosinolate + UDP. (3) (Z)-2-(indol-3-yl)-1-thioacetohydroximate + UDP-alpha-D-glucose = (Z)-indolylmethyl desulfoglucosinolate + UDP
- nicotinate glucosyltransferase. nicotinate + UDP-alpha-D-glucose = N-(beta-D-glucosyl)nicotinate + UDP
- high-mannose-oligosaccharide beta-1,4-N-acetylglucosaminyltransferase. Transfers an N-acetyl-D-glucosamine residue from UDP-N-acetyl-D-glucosamine to the 4-position of a mannose linked alpha-(1->6) to the core mannose of high-mannose oligosaccharides produced by Dictyostelium discoideum
- phosphatidylinositol N-acetylglucosaminyltransferase. a 1,2-diacyl-sn-glycero-3-phospho-(1D-myo-inositol) + UDP-N-acetyl-alpha-D-glucosamine = a 6-(N-acetyl-alpha-D-glucosaminyl)-1-(1,2-diacyl-sn-glycero-3-phospho)-1D-myo-inositol + UDP + H(+)
- beta-mannosylphosphodecaprenol--mannooligosaccharide 6-mannosyltransferase. beta-D-mannosylphosphodecaprenol + (1->6)-alpha-D-mannosyloligosaccharide = decaprenol phosphate + (1->6)-alpha-D-mannosyl-(1->6)-alpha-D-mannosyl-oligosaccharide
- Transferred entry: 4.2.2.17 (inulin fructotransferase (DFA-I-forming))
- alpha-1,6-mannosyl-glycoprotein 4-beta-N-acetylglucosaminyltransferase. N(4)-{beta-D-GlcNAc-(1->2)-[beta-D-GlcNAc-(1->4)]-alpha-D-Man-(1->3)-[beta-D-GlcNAc-(1->2)-[beta-D-GlcNAc-(1->6)]-alpha-D-Man-(1->6)]-beta-D-Man-(1->4)-beta-D-GlcNAc-(1->4)-beta-D-GlcNAc}-L-asparaginyl-[protein] + UDP-N-acetyl-alpha-D-glucosamine = N(4)-{beta-D-GlcNAc-(1->2)-[beta-D-GlcNAc-(1->4)]-alpha-D-Man-(1->3)-[beta-D-GlcNAc-(1->2)-[beta-D-GlcNAc-(1->4)]-[beta-D-GlcNAc-(1->6)]-alpha-D-Man-(1->6)]-beta-D-Man-(1->4)-beta-D-GlcNAc-(1->4)-beta-D-GlcNAc}-L-asparaginyl-[protein] + UDP + H(+)
- 2,4-dihydroxy-7-methoxy-2H-1,4-benzoxazin-3(4H)-one 2-D-glucosyltransferase. (1) DIMBOA + UDP-alpha-D-glucose = DIMBOA beta-D-glucoside + UDP + H(+). (2) DIBOA + UDP-alpha-D-glucose = DIBOA beta-D-glucoside + UDP + H(+)
- trans-zeatin O-beta-D-glucosyltransferase. trans-zeatin + UDP-alpha-D-glucose = O-beta-D-glucosyl-trans-zeatin + UDP + H(+)
- Transferred entry: 2.4.2.40 (zeatin O-beta-D-xylosyltransferase)
- galactogen 6beta-galactosyltransferase. UDP-alpha-D-galactose + galactogen = UDP + (1->6)-beta-D-galactosylgalactogen
- lactosylceramide 1,3-N-acetyl-beta-D-glucosaminyltransferase. a beta-D-Gal-(1->4)-beta-D-Glc-(1<->1)-Cer(d18:1(4E)) + UDP-N-acetyl-alpha-D-glucosamine = a beta-D-GlcNAc-(1->3)-beta-D-Gal-(1->4)-beta-D-Glc-(1<->1)-Cer(d18:1(4E)) + UDP + H(+)
- xyloglucan:xyloglucosyl transferase. breaks a beta-(1->4) bond in the backbone of a xyloglucan and transfers the xyloglucanyl segment on to O-4 of the non-reducing terminal glucose residue of an acceptor, which can be a xyloglucan or an oligosaccharide of xyloglucan
- diglucosyl diacylglycerol synthase (1,2-linking). a 1,2-diacyl-3-O-(alpha-D-glucopyranosyl)-sn-glycerol + UDP-alpha-D-glucose = a 1,2-diacyl-3-O-[alpha-D-glucosyl-(1-> 2)-alpha-D-glucosyl]-sn-glycerol + UDP + H(+)
- cis-p-coumarate glucosyltransferase. cis-4-coumarate + UDP-alpha-D-glucose = 4'-O-beta-D-glucosyl-cis-4-coumarate + UDP + H(+)
- limonoid glucosyltransferase. limonin + UDP-alpha-D-glucose + H2O = limonin 17-beta-D-glucoside + UDP + 2 H(+)
- 1,3-beta-galactosyl-N-acetylhexosamine phosphorylase. beta-D-galactosyl-(1->3)-N-acetyl-D-glucosamine + phosphate = alpha-D-galactose 1-phosphate + N-acetyl-D-glucosamine
- hyaluronan synthase. (1) [hyaluronan](n) + UDP-N-acetyl-alpha-D-glucosamine = N-acetyl-beta-D-glucosaminyl-(1->4)-[hyaluronan](n) + UDP + H(+). (2) N-acetyl-beta-D-glucosaminyl-(1->4)-[hyaluronan](n) + UDP-alpha-D-glucuronate = [hyaluronan](n+1) + UDP + H(+)
- glucosylglycerol-phosphate synthase. ADP-alpha-D-glucose + sn-glycerol 3-phosphate = 2-O-(alpha-D-glucopyranosyl)-sn-glycerol 3-phosphate + ADP + H(+)
- glycoprotein 3-alpha-L-fucosyltransferase. N(4)-{beta-D-GlcNAc-(1->2)-alpha-D-Man-(1->3)-[beta-D-GlcNAc-(1->2)-alpha-D-Man-(1->6)]-beta-D-Man-(1->4)-beta-D-GlcNAc-(1->4)-beta-D-GlcNAc}-L-asparaginyl-[protein] + GDP-beta-L-fucose = N(4)-{beta-D-GlcNAc-(1->2)-alpha-D-Man-(1->3)-[beta-D-GlcNAc-(1->2)-alpha-D-Man-(1->6)]-beta-D-Man-(1->4)-beta-D-GlcNAc-(1->4)-[alpha-L-Fuc(1->3)]-beta-D-GlcNAc}-L-asparaginyl-[protein] + GDP + H(+)
- cis-zeatin O-beta-D-glucosyltransferase. cis-zeatin + UDP-alpha-D-glucose = O-beta-D-glucosyl-cis-zeatin + UDP + H(+)
- trehalose 6-phosphate phosphorylase. alpha,alpha-trehalose 6-phosphate + phosphate = beta-D-glucose 1-phosphate + D-glucose 6-phosphate
- mannosyl-3-phosphoglycerate synthase. (2R)-3-phosphoglycerate + GDP-alpha-D-mannose = 2-O-(alpha-D-mannosyl)-3-phosphoglycerate + GDP + H(+)
- hydroquinone glucosyltransferase. hydroquinone + UDP-alpha-D-glucose = hydroquinone O-beta-D-glucopyranoside + UDP + H(+)
- vomilenine glucosyltransferase. vomilenine + UDP-alpha-D-glucose = raucaffricine + UDP + H(+)
- indoxyl-UDPG glucosyltransferase. indoxyl + UDP-alpha-D-glucose = indican + UDP + H(+)
- peptide-O-fucosyltransferase. (1) L-seryl-[protein] + GDP-beta-L-fucose = 3-O-(alpha-L-fucosyl)-L-seryl-[protein] + GDP + H(+). (2) L-threonyl-[protein] + GDP-beta-L-fucose = 3-O-(alpha-L-fucosyl)-L-threonyl-[protein] + GDP + H(+)
- O-fucosylpeptide 3-beta-N-acetylglucosaminyltransferase. (1) 3-O-(alpha-L-fucosyl)-L-seryl-[EGF-like domain protein] + UDP-N-acetyl-alpha-D-glucosamine = 3-O-(N-acetyl-beta-D-glucosaminyl-(1->3)-alpha-L-fucosyl)-L-seryl-[EGF-like domain protein] + UDP + H(+). (2) 3-O-(alpha-L-fucosyl)-L-threonyl-[EGF-like domain protein] + UDP-N-acetyl-alpha-D-glucosamine = 3-O-(N-acetyl-beta-D-glucosaminyl-(1->3)-alpha-L-fucosyl)-L-threonyl-[EGF-like domain protein] + UDP + H(+)
- glucuronosyl-galactosyl-proteoglycan 4-alpha-N-acetylglucosaminyltransferase. 3-O-(beta-D-GlcA-(1->3)-beta-D-Gal-(1->3)-beta-D-Gal-(1->4)-beta-D-Xyl)-L-seryl-[protein] + UDP-N-acetyl-alpha-D-glucosamine = 3-O-(alpha-D-GlcNAc-(1->4)-beta-D-GlcA-(1->3)-beta-D-Gal-(1->3)-beta-D-Gal-(1->4)-beta-D-Xyl)-L-seryl-[protein] + UDP + H(+)
- glucuronosyl-N-acetylglucosaminyl-proteoglycan 4-alpha-N-acetylglucosaminyltransferase. 3-O-{[(1->4)-beta-D-GlcA-(1->4)-alpha-D-GlcNAc](n)-(1->4)-beta-D-GlcA-(1->3)-beta-D-Gal-(1->3)-beta-D-Gal-(1->4)-beta-D-Xyl}-L-seryl-[protein] + UDP-N-acetyl-alpha-D-glucosamine = 3-O-{alpha-D-GlcNAc-[(1->4)-beta-D-GlcA-(1->4)-alpha-D-GlcNAc](n)-(1->4)-beta-D-GlcA-(1->3)-beta-D-Gal-(1->3)-beta-D-Gal-(1->4)-beta-D-Xyl}-L-seryl-[protein] + UDP + H(+)
- N-acetylglucosaminyl-proteoglycan 4-beta-glucuronosyltransferase. 3-O-{alpha-D-GlcNAc-[(1->4)-beta-D-GlcA-(1->4)-alpha-D-GlcNAc](n)-(1->4)-beta-D-GlcA-(1->3)-beta-D-Gal-(1->3)-beta-D-Gal-(1->4)-beta-D-Xyl}-L-seryl-[protein] + UDP-alpha-D-glucuronate = 3-O-{[(1->4)-beta-D-GlcA-(1->4)-alpha-D-GlcNAc](n+1)-(1->4)-beta-D-GlcA-(1->3)-beta-D-Gal-(1->3)-beta-D-Gal-(1->4)-beta-D-Xyl}-L-seryl-[protein] + UDP + H(+)
- N-acetylgalactosaminyl-proteoglycan 3-beta-glucuronosyltransferase. (1) 3-O-(beta-D-GalNAc-(1->4)-beta-D-GlcA-(1->3)-beta-D-Gal-(1->3)-beta-D-Gal-(1->4)-beta-D-Xyl)-L-seryl-[protein] + UDP-alpha-D-glucuronate = 3-O-(beta-D-GlcA-(1->3)-beta-D-GalNAc-(1->4)-beta-D-GlcA-(1->3)-beta-D-Gal-(1->3)-beta-D-Gal-(1->4)-beta-D-Xyl)-L-seryl-[protein] + UDP + H(+). (2) 3-O-{[beta-D-GalNAc-(1->4)-beta-D-GlcA-(1->3)](n)-beta-D-GalNAc-(1->4)-beta-D-GlcA-(1->3)-beta-D-Gal-(1->3)-beta-D-Gal-(1->4)-beta-D-Xyl}-L-seryl-[protein] + UDP-alpha-D-glucuronate = 3-O-{beta-D-GlcA-(1->3)-[beta-D-GalNAc-(1->4)-beta-D-GlcA-(1->3)](n)-beta-D-GalNAc-(1->4)-beta-D-GlcA-(1->3)-beta-D-Gal-(1->3)-beta-D-Gal-(1->4)-beta-D-Xyl}-L-seryl-[protein] + UDP + H(+)
- undecaprenyldiphospho-muramoylpentapeptide beta-N-acetylglucosaminyltransferase. Mur2Ac(oyl-L-Ala-gamma-D-Glu-L-Lys-D-Ala-D-Ala)-di-trans,octa-cis-undecaprenyl diphosphate + UDP-N-acetyl-alpha-D-glucosamine = beta-D-GlcNAc-(1->4)-Mur2Ac(oyl-L-Ala-gamma-D-Glu-L-Lys-D-Ala-D-Ala)-di-trans,octa-cis-undecaprenyl diphosphate + UDP + H(+)
- lactosylceramide 4-alpha-galactosyltransferase. a beta-D-Gal-(1->4)-beta-D-Glc-(1<->1)-Cer(d18:1(4E)) + UDP-alpha-D-galactose = a globoside Gb3Cer (d18:1(4E)) + UDP + H(+)
- [Skp1-protein]-hydroxyproline N-acetylglucosaminyltransferase. trans-4-hydroxy-L-prolyl-[Skp1 protein] + UDP-N-acetyl-alpha-D-glucosamine = O-(N-acetyl-alpha-D-glucosaminyl)-trans-4-hydroxy-L-prolyl-[Skp1 protein] + UDP + H(+)
- kojibiose phosphorylase. kojibiose + phosphate = beta-D-glucose 1-phosphate + D-glucose
- alpha,alpha-trehalose phosphorylase (configuration-retaining). alpha,alpha-trehalose + phosphate = alpha-D-glucose + alpha-D-glucose 1-phosphate
- initiation-specific alpha-1,6-mannosyltransferase. Transfers an alpha-D-mannosyl residue from GDP-mannose into lipid-linked oligosaccharide, forming an alpha-(1->6)-D-mannosyl-D-mannose linkage
- Transferred entry: 2.4.1.115 (anthocyanidin 3-O-glucosyltransferase)
- kaempferol 3-O-galactosyltransferase. kaempferol + UDP-alpha-D-galactose = kaempferol 3-O-beta-D-galactoside + UDP + H(+)
- Deleted entry
- flavanone 7-O-glucoside 2''-O-beta-L-rhamnosyltransferase. flavanone 7-O-beta-D-glucoside + UDP-beta-L-rhamnose = flavanone 7-O-[alpha-L-rhamnosyl-(1->2)-beta-D-glucoside] + UDP + H(+)
- flavonol 7-O-beta-glucosyltransferase. a 7-O-hydroxy-flavonol + UDP-alpha-D-glucose = a flavonol 7-O-beta-D-glucoside + UDP + H(+)
- delphinidin 3,5-di-O-glucoside 3'-O-glucosyltransferase. delphinidin 3,5-bis-O-beta-D-glucoside + UDP-alpha-D-glucose = delphinidin 3,3',5-tri-O-beta-D-glucoside + UDP + H(+)
- flavonol-3-O-glucoside glucosyltransferase. a flavonol 3-O-beta-D-glucoside + UDP-alpha-D-glucose = a flavonol 3-O-beta-D-glucosyl-(1->2)-beta-D-glucoside + UDP + H(+)
- flavonol-3-O-glycoside glucosyltransferase. a flavonol 3-O-beta-D-glucosyl-(1->2)-beta-D-glucoside + UDP-alpha-D-glucose = a flavonol 3-O-beta-D-glucosyl-(1->2)-beta-D-glucosyl-(1->2)-beta-D-glucoside + UDP + H(+)
- digalactosyldiacylglycerol synthase. a 1,2-diacyl-3-O-(beta-D-galactosyl)-sn-glycerol + UDP-alpha-D-galactose = a 1,2-diacyl-3-O-[alpha-D-galactosyl-(1->6)-beta-D-galactosyl]-sn-glycerol + UDP + H(+)
- NDP-glucose--starch glucosyltransferase. an NDP-alpha-D-glucose + [(1->4)-alpha-D-glucosyl](n) = [(1->4)-alpha-D-glucosyl](n+1) + a ribonucleoside 5'-diphosphate + H(+)
- 6(G)-fructosyltransferase. [1-beta-D-fructofuranosyl-(2->1)-]m+1 alpha-D-glucopyranoside + [1-beta-D-fructofuranosyl-(2->1)-]n+1 alpha-D-glucopyranoside = [1-beta-D-fructofuranosyl-(2->1)-]m alpha-D-glucopyranoside + [1-beta-D-fructofuranosyl-(2->1)-]n+1 beta-D-fructofuranosyl-(2->6)-alpha-D-glucopyranoside (m > 0, n >= 0)
- N-acetyl-beta-glucosaminyl-glycoprotein 4-beta-N-acetylgalactosaminyltransferase. an N-acetyl-beta-D-glucosaminyl derivative + UDP-N-acetyl-alpha-D-galactosamine = an N-acetyl-beta-D-galactosaminyl-(1->4)-N-acetyl-beta-D-glucosaminyl derivative + UDP + H(+)
- alpha,alpha-trehalose synthase. an NDP-alpha-D-glucose + D-glucose = alpha,alpha-trehalose + a ribonucleoside 5'-diphosphate + H(+)
- mannosylfructose-phosphate synthase. beta-D-fructose 6-phosphate + GDP-alpha-D-mannose = beta-D-fructofuranosyl alpha-D-mannopyranoside 6(F)-phosphate + GDP + H(+)
- beta-D-galactosyl-(1->4)-L-rhamnose phosphorylase. beta-D-galactosyl-(1->4)-L-rhamnose + phosphate = alpha-D-galactose 1-phosphate + L-rhamnopyranose
- cycloisomaltooligosaccharide glucanotransferase. cyclizes part of a (1->6)-alpha-D-glucan chain by formation of a (1->6)-alpha-D-glucosidic bond
- delphinidin 3',5'-O-glucosyltransferase. delphinidin 3-O-(6''-O-malonyl)-beta-D-glucoside + 2 UDP-alpha-D-glucose = ternatin C5 + 2 UDP + 2 H(+)
- D-inositol-3-phosphate glycosyltransferase. 1D-myo-inositol 3-phosphate + UDP-N-acetyl-alpha-D-glucosamine = 1D-myo-inositol 2-acetamido-2-deoxy-alpha-D-glucopyranoside 3-phosphate + UDP + H(+)
- GlcA-beta-(1->2)-D-Man-alpha-(1->3)-D-Glc-beta-(1->4)-D-Glc-alpha-1-diphospho-ditrans,octacis-undecaprenol 4-beta-mannosyltransferase. beta-D-GlcA-(1->2)-alpha-D-Man-(1->3)-beta-D-Glc-(1->4)-alpha-D-Glc-di-trans,octa-cis-undecaprenyl diphosphate + GDP-alpha-D-mannose = beta-D-Man-(1->4)-beta-D-GlcA-(1->2)-alpha-D-Man-(1->3)-beta-D-Glc-(1->4)-alpha-D-Glc-di-trans,octa-cis-undecaprenyl diphosphate + GDP + H(+)
- GDP-mannose:cellobiosyl-diphosphopolyprenol alpha-mannosyltransferase. beta-D-Glc-(1->4)-alpha-D-Glc-di-trans,octa-cis-undecaprenyl diphosphate + GDP-alpha-D-mannose = alpha-D-Man-(1->3)-beta-D-Glc-(1->4)-alpha-D-Glc-1-di-trans,octa-cis-undecaprenyl diphosphate + GDP + H(+)
- baicalein 7-O-glucuronosyltransferase. baicalein + UDP-alpha-D-glucuronate = baicalin + UDP
- cyanidin-3-O-glucoside 2''-O-glucuronosyltransferase. cyanidin 3-O-beta-D-glucoside + UDP-alpha-D-glucuronate = cyanidin 3-O-(2-O-beta-D-glucuronosyl)-beta-D-glucoside + UDP + H(+)
- protein O-GlcNAc transferase. (1) L-seryl-[protein] + UDP-N-acetyl-alpha-D-glucosamine = 3-O-(N-acetyl-beta-D-glucosaminyl)-L-seryl-[protein] + UDP + H(+). (2) L-threonyl-[protein] + UDP-N-acetyl-alpha-D-glucosamine = 3-O-(N-acetyl-beta-D-glucosaminyl)-L-threonyl-[protein] + UDP + H(+)
- dolichyl-P-Glc:Glc2Man9GlcNAc2-PP-dolichol alpha-1,2-glucosyltransferase. an alpha-D-Glc-(1->3)-alpha-D-Glc-(1->3)-alpha-D-Man-(1->2)-alpha-D-Man-(1->2)-alpha-D-Man-(1->3)-[alpha-D-Man-(1->2)-alpha-D-Man-(1->3)-[alpha-D-Man-(1->2)-alpha-D-Man-(1->6)]-alpha-D-Man-(1->6)]-beta-D-Man-(1->4)-beta-D-GlcNAc-(1->4)-alpha-D-GlcNAc-diphospho-di-trans,poly-cis-dolichol + a di-trans,poly-cis-dolichyl beta-D-glucosyl phosphate = a alpha-D-Glc-(1->2)-alpha-D-Glc-(1->3)-alpha-D-Glc-(1->3)-alpha-D-Man-(1->2)-alpha-D-Man-(1->2)-alpha-D-Man-(1->3)-[alpha-D-Man-(1->2)-alpha-D-Man-(1->3)-[alpha-D-Man-(1->2)-alpha-D-Man-(1->6)]-alpha-D-Man-(1->6)]-beta-D-Man-(1->4)-beta-D-GlcNAc-(1->4)-alpha-D-GlcNAc-diphospho-di-trans,poly-cis-dolichol + a di-trans,poly-cis-dolichyl phosphate + H(+)
- GDP-Man:Man2GlcNAc2-PP-dolichol alpha-1,6-mannosyltransferase. an alpha-D-Man-(1->3)-beta-D-Man-(1->4)-beta-D-GlcNAc-(1->4)-alpha-D-GlcNAc-diphospho-di-trans,poly-cis-dolichol + GDP-alpha-D-mannose = an alpha-D-Man-(1->3)-[alpha-D-Man-(1->6)]-beta-D-Man-(1->4)-beta-D-GlcNAc-(1->4)-alpha-D-GlcNAc-diphospho-di-trans,poly-cis-dolichol + GDP + H(+)
- dolichyl-P-Man:Man5GlcNAc2-PP-dolichol alpha-1,3-mannosyltransferase. an alpha-D-Man-(1->2)-alpha-D-Man-(1->2)-alpha-D-Man-(1->3)-[alpha-D-Man-(1->6)]-beta-D-Man-(1->4)-beta-D-GlcNAc-(1->4)-alpha-D-GlcNAc-diphospho-di-trans,poly-cis-dolichol + a di-trans,poly-cis-dolichyl beta-D-mannosyl phosphate = an alpha-D-Man-(1->2)-alpha-D-Man-(1->2)-alpha-D-Man-(1->3)-[alpha-D-Man-(1->3)-alpha-D-Man-(1->6)]-beta-D-Man-(1->4)-beta-D-GlcNAc-(1->4)-alpha-D-GlcNAc-diphospho-di-trans,poly-cis-dolichol + a di-trans,poly-cis-dolichyl phosphate + H(+)
- dolichyl-P-Man:Man6GlcNAc2-PP-dolichol alpha-1,2-mannosyltransferase. an alpha-D-Man-(1->2)-alpha-D-Man-(1->2)-alpha-D-Man-(1->3)-[alpha-D-Man-(1->3)-alpha-D-Man-(1->6)]-beta-D-Man-(1->4)-beta-D-GlcNAc-(1->4)-alpha-D-GlcNAc-diphospho-di-trans,poly-cis-dolichol + a di-trans,poly-cis-dolichyl beta-D-mannosyl phosphate = an alpha-D-Man-(1->2)-alpha-D-Man-(1->2)-alpha-D-Man-(1->3)-[alpha-D-Man-(1->2)-alpha-D-Man-(1->3)-alpha-D-Man-(1->6)]-beta-D-Man-(1->4)-beta-D-GlcNAc-(1->4)-alpha-D-GlcNAc-diphospho-di-trans,poly-cis-dolichol + a di-trans,poly-cis-dolichyl phosphate + H(+)
- dolichyl-P-Man:Man7GlcNAc2-PP-dolichol alpha-1,6-mannosyltransferase. an alpha-D-Man-(1->2)-alpha-D-Man-(1->2)-alpha-D-Man-(1->3)-[alpha-D-Man-(1->2)-alpha-D-Man-(1->3)-alpha-D-Man-(1->6)]-beta-D-Man-(1->4)-beta-D-GlcNAc-(1->4)-alpha-D-GlcNAc-diphospho-di-trans,poly-cis-dolichol + a di-trans,poly-cis-dolichyl beta-D-mannosyl phosphate = an alpha-D-Man-(1->2)-alpha-D-Man-(1->2)-alpha-D-Man-(1->3)-[alpha-D-Man-(1->2)-alpha-D-Man-(1->3)-[alpha-D-Man-(1->6)]-alpha-D-Man-(1->6)]-beta-D-Man-(1->4)-beta-D-GlcNAc-(1->4)-alpha-D-GlcNAc-diphospho-di-trans,poly-cis-dolichol + a di-trans,poly-cis-dolichyl phosphate + H(+)
- dolichyl-P-Man:Man8GlcNAc2-PP-dolichol alpha-1,2-mannosyltransferase. an alpha-D-Man-(1->2)-alpha-D-Man-(1->2)-alpha-D-Man-(1->3)-[alpha-D-Man-(1->2)-alpha-D-Man-(1->3)-[alpha-D-Man-(1->6)]-alpha-D-Man-(1->6)]-beta-D-Man-(1->4)-beta-D-GlcNAc-(1->4)-alpha-D-GlcNAc-diphospho-di-trans,poly-cis-dolichol + a di-trans,poly-cis-dolichyl beta-D-mannosyl phosphate = an alpha-D-Man-(1->2)-alpha-D-Man-(1->2)-alpha-D-Man-(1->3)-[alpha-D-Man-(1->2)-alpha-D-Man-(1->3)-[alpha-D-Man-(1->2)-alpha-D-Man-(1->6)]-alpha-D-Man-(1->6)]-beta-D-Man-(1->4)-beta-D-GlcNAc-(1->4)-alpha-D-GlcNAc-diphospho-di-trans,poly-cis-dolichol + a di-trans,poly-cis-dolichyl phosphate + H(+)
- soyasapogenol glucuronosyltransferase. soyasapogenol B + UDP-alpha-D-glucuronate = soyasapogenol B 3-O-beta-D-glucuronate + UDP + H(+)
- abscisate beta-glucosyltransferase. 2-cis-(+)-abscisate + UDP-alpha-D-glucose = beta-D-glucopyranosyl cis-(+)-abscisate + UDP
- D-Man-alpha-(1->3)-D-Glc-beta-(1->4)-D-Glc-alpha-1-diphosphoundecaprenol 2-beta-glucuronosyltransferase. alpha-D-Man-(1->3)-beta-D-Glc-(1->4)-alpha-D-Glc-1-di-trans,octa-cis-undecaprenyl diphosphate + UDP-alpha-D-glucuronate = beta-D-GlcA-(1->2)-alpha-D-Man-(1->3)-beta-D-Glc-(1->4)-alpha-D-Glc-di-trans,octa-cis-undecaprenyl diphosphate + UDP + H(+)
- dolichyl-P-Glc:Glc1Man9GlcNAc2-PP-dolichol alpha-1,3-glucosyltransferase. an alpha-D-Glc-(1->3)-alpha-D-Man-(1->2)-alpha-D-Man-(1->2)-alpha-D-Man-(1->3)-[alpha-D-Man-(1->2)-alpha-D-Man-(1->3)-[alpha-D-Man-(1->2)-alpha-D-Man-(1->6)]-alpha-D-Man-(1->6)]-beta-D-Man-(1->4)-beta-D-GlcNAc-(1->4)-alpha-D-GlcNAc-diphospho-di-trans,poly-cis-dolichol + a di-trans,poly-cis-dolichyl beta-D-glucosyl phosphate = an alpha-D-Glc-(1->3)-alpha-D-Glc-(1->3)-alpha-D-Man-(1->2)-alpha-D-Man-(1->2)-alpha-D-Man-(1->3)-[alpha-D-Man-(1->2)-alpha-D-Man-(1->3)-[alpha-D-Man-(1->2)-alpha-D-Man-(1->6)]-alpha-D-Man-(1->6)]-beta-D-Man-(1->4)-beta-D-GlcNAc-(1->4)-alpha-D-GlcNAc-diphospho-di-trans,poly-cis-dolichol + a di-trans,poly-cis-dolichyl phosphate + H(+)
- glucosyl-3-phosphoglycerate synthase. an NDP-alpha-D-glucose + (2R)-3-phosphoglycerate = (2R)-2-O-(alpha-D-glucopyranosyl)-3-phospho-glycerate + a ribonucleoside 5'-diphosphate + H(+)
- dolichyl-P-Glc:Man9GlcNAc2-PP-dolichol alpha-1,3-glucosyltransferase. an alpha-D-Man-(1->2)-alpha-D-Man-(1->2)-alpha-D-Man-(1->3)-[alpha-D-Man-(1->2)-alpha-D-Man-(1->3)-[alpha-D-Man-(1->2)-alpha-D-Man-(1->6)]-alpha-D-Man-(1->6)]-beta-D-Man-(1->4)-beta-D-GlcNAc-(1->4)-alpha-D-GlcNAc-diphospho-di-trans,poly-cis-dolichol + a di-trans,poly-cis-dolichyl beta-D-glucosyl phosphate = an alpha-D-Glc-(1->3)-alpha-D-Man-(1->2)-alpha-D-Man-(1->2)-alpha-D-Man-(1->3)-[alpha-D-Man-(1->2)-alpha-D-Man-(1->3)-[alpha-D-Man-(1->2)-alpha-D-Man-(1->6)]-alpha-D-Man-(1->6)]-beta-D-Man-(1->4)-beta-D-GlcNAc-(1->4)-alpha-D-GlcNAc-diphospho-di-trans,poly-cis-dolichol + a di-trans,poly-cis-dolichyl phosphate + H(+)
- glucosylglycerate synthase. ADP-alpha-D-glucose + (R)-glycerate = (2R)-2-O-(alpha-D-glucopyranosyl)-glycerate + ADP + H(+)
- mannosylglycerate synthase. (R)-glycerate + GDP-alpha-D-mannose = (2R)-2-O-(alpha-D-mannosyl)-glycerate + GDP + H(+)
- mannosylglucosyl-3-phosphoglycerate synthase. (2R)-2-O-(alpha-D-glucopyranosyl)-3-phospho-glycerate + GDP-alpha-D-mannose = (2R)-2-O-[alpha-D-mannopyranosyl-(1->2)-alpha-D-glucopyranosyl]-3-phospho-glycerate + GDP + H(+)
- crocetin glucosyltransferase. (1) crocetin + UDP-alpha-D-glucose = beta-D-glucosyl crocetin + UDP. (2) beta-D-glucosyl crocetin + UDP-alpha-D-glucose = bis(beta-D-glucosyl) crocetin + UDP. (3) beta-D-gentiobiosyl crocetin + UDP-alpha-D-glucose = beta-D-gentiobiosyl beta-D-glucosyl crocetin + UDP
- soyasapogenol B glucuronide galactosyltransferase. soyasapogenol B 3-O-beta-D-glucuronate + UDP-alpha-D-galactose = soyasaponin III + UDP + H(+)
- soyasaponin III rhamnosyltransferase. soyasaponin III + UDP-beta-L-rhamnose = soyasaponin I + UDP + H(+)
- glucosylceramide beta-1,4-galactosyltransferase. a beta-D-glucosyl-(1<->1')-N-acylsphing-4-enine + UDP-alpha-D-galactose = a beta-D-Gal-(1->4)-beta-D-Glc-(1<->1)-Cer(d18:1(4E)) + UDP + H(+)

These make up enzyme class EC 2.4.1.-: Transferases > Glycosyltransferases > Hexosyltransferases. (part 2 of 3)
